Regulon: RosR regulon
Species: Corynebacterium aurimucosum ATCC 700975
Database: RegPrecise 3
Biological process: Peroxide stress response
Effector: Hydrogen peroxide; Manganese ion, (Mn2+); Iron ion, (Fe2+)
Regulator family: MarR
Regulator locus tag: cauri_1035
Regulog: RosR - Corynebacteriaceae
Regulator type: Transcription factor
Regulation mode: repressor
Size: 6 genes in 5 operons
Method: comparative genomics reconstruction; positions are relative to the first gene's start codon

Regulated operons:
Operon poxB
  Site: TTGTTGTTAAAGTCACAA at -116 (score 4)
  poxB (cauri_2195): Pyruvate oxidase (EC 1.2.2.2)
Operon cg3085
  Site: TTGTTGATATGTCACCAA at -34 (score 6.1)
  cg3085 (cauri_0737): putative alkanal monooxygenase alpha chain
Operon ywcH-msuE
  Site: TTGTTGACACGTCACAGA at -30 (score 5.3)
  ywcH (cauri_1400): Predicted monooxygenase
  msuE (cauri_1401): FMN reductase (EC 1.5.1.29)
Operon cg1322
  Site: TTGTTGTCACGTCAACAA at -49 (score 5.7)
  cg1322 (cauri_2527): Predicted polyisoprenoid-binding protein
Operon yqjG
  Site: TTGTTGACGTATCAAATA at -42 (score 5.7)
  yqjG (cauri_0351): Glutathione S-transferase domain protein
